Pathway: heme A biosynthesis
Organism: Ehrlichia chaffeensis (strain ATCC CRL-10679 / Arkansas)

Class: Porphyrin-containing compound metabolism

Sub-pathway: heme A from heme O
Step 1 of 1: Heme A synthase, gene ctaA (ECH_0294), UniProt Q2GHG8, EC 1.17.99.9
  Fe(II)-heme o + 2 A + H2O => Fe(II)-heme a + 2 AH2 [RHEA:63388]
  Cofactors: heme b
  Location: Cell membrane; Multi-pass membrane protein
  Evidence for the pathway: by sequence model
